Pathway: L-histidine degradation into L-glutamate
Organism: Rhodospirillum rubrum (strain ATCC 11170 / ATH 1.1.1 / DSM 467 / LMG 4362 / NCIMB 8255 / S1)

Class: Amino-acid degradation

Sub-pathway: N-formimidoyl-L-glutamate from L-histidine
Step 1 of 3: Histidine ammonia-lyase, gene hutH (Rru_A1301), UniProt Q2RUU3, EC 4.3.1.3
  L-histidine = trans-urocanate + NH4(+) [RHEA:21232]
  Location: Cytoplasm
  Evidence for the pathway: by sequence model
Step 2 of 3: Urocanate hydratase, gene hutU (Rru_A1304), UniProt Q2RUU0, EC 4.2.1.49
  4-imidazolone-5-propanoate = trans-urocanate + H2O [RHEA:13101]
  Cofactors: NAD(+)
  Location: Cytoplasm
  Function: Catalyzes the conversion of urocanate to 4-imidazolone-5-propionate.
  Evidence for the pathway: by sequence model
Step 3 of 3: Imidazolonepropionase, gene hutI (Rru_A1303), UniProt Q2RUU1, EC 3.5.2.7
  4-imidazolone-5-propanoate + H2O = N-formimidoyl-L-glutamate [RHEA:23660]
  Cofactors: Zn(2+), Fe(3+)
  Location: Cytoplasm
  Function: Catalyzes the hydrolytic cleavage of the carbon-nitrogen bond in imidazolone-5-propanoate to yield N-formimidoyl-L-glutamate. It is the third step in the universal histidine degradation pathway.
  Evidence for the pathway: by sequence model
